Reaction: H2O + p-Nitrophenylmaltoside <-> Maltose + p-Nitrophenol (SABIO-RK)
MetaNetX Reaction: MNXR131467

Hordeum vulgare: alpha-amylase (EC 3.2.1.1). Source: Barley malt-alpha-amylase. Purification, action pattern, and subsite mapping of isozyme 1 and two members of the isozyme 2 subfamily using p-nitrophenylated maltooligosaccharide substrates (PMID 1390923).
  H2O + p-Nitrophenylmaltoside => p-Nitrophenol + Maltose; tissue germ; pH 5.5, 30 °C; kcat/Km(p-Nitrophenylmaltoside) 19.2 mol^-1 s^-1, concentration(p-Nitrophenylmaltoside) 8e-05 M, kcat 0.91 s^-1, Km(p-Nitrophenylmaltoside) 0.12 M, concentration(unknown compound) 3.4e-05 M
  H2O + p-Nitrophenylmaltoside => p-Nitrophenol + Maltose; tissue germ
  H2O + p-Nitrophenylmaltoside => Maltose + p-Nitrophenol; tissue germ